# mCRD-poly(A)-bridging complex
Organism: Mus musculus
Complex Portal accession: CPX-1078
Also called: major coding region determinant of instability-mediated mRNA stability complex; major coding-region instability determinant - poly(A) tail-bridging complex; major coding-region determinant of instability - poly(A) tail-bridging complex; mCRD-mediated mRNA stability complex; major coding region instability determinant-mediated mRNA stability complex

mRNA-bridging complex that forms between the 3-prime poly(A) tail and the major coding-region determinant of instability (mCRD) domain. Protects mRNA containing an mCRD domain prior to translation by stabilizing the poly(A) tail/PABP complex, thus blocking poly(A) nuclease access to the poly(A) tail. During translation, ribosomal movement up to or across the mCRD displaces or reorganizes the bridging complex, thereby allowing formation of metastable structures which expose the poly(A) tail to nuclease attack. The complex is disrupted by competitive binding of Paip2 (Q9D6V8) to Pabpc1, thus displacing Paip1 from Pabpc1 and Pabpc1 from the poly(A) tail leading to premature deadenylation and mRNA decay.

Properties: Hnrnpd binds with high affinity to RNA molecules that contain AU-rich elements (AREs) found within the 3'-UTR. Pabpc1 binds the poly(A) tail of mRNA. Syncrip (Nsap-1) interacts preferentially with poly(A) and poly(U) RNA sequences.

Gene Ontology: mCRD-mediated mRNA stability complex (GO:0106002); poly(A) binding (GO:0008143); negative regulation of nuclear-transcribed mRNA catabolic process, deadenylation-dependent decay (GO:1900152); positive regulation of cytoplasmic translation (GO:2000767); cytosol (GO:0005829); sequence-specific mRNA binding (GO:1990825); CRD-mediated mRNA stabilization (GO:0070934)

Components:
- Pabpc1 (Polyadenylate-binding protein 1, UniProt P29341)
- Hnrnpd (Heterogeneous nuclear ribonucleoprotein D0, UniProt Q60668)
- Syncrip (Heterogeneous nuclear ribonucleoprotein Q, UniProt Q7TMK9)
- Paip1 (Polyadenylate-binding protein-interacting protein 1, UniProt Q8VE62)
- Csde1 (Cold shock domain-containing protein E1, UniProt Q91W50)

Evidence: biological system reconstruction evidence based on orthology evidence used in manual assertion (ECO:0005544)